Hypocholesterolemic Potential of the Edible Algae Fucus vesiculosus: Proteomic and Quantitative PCR Analysis
The Hypocholesterolemic Potential of the Edible Algae Fucus vesiculosus: Proteomic and Quantitative PCR Analysis. Rebeca André, et al. Foods. 2023 Jul;12(14):2758. PMC10379601, F5

Cholesterol synthesis pathway. The pathway proteins that proteomic analysis revealed to be present just in HepG2 control cells and not in HepG2 cells exposed to the extract are highlighted in red.

Text mining of the figure suggests these Homo sapiens genes: CYP51A1, NSDHL, HSD17B7, DHCR7, EBP, DHCR24
